MNXR174941: oligopeptide-transporting ATPase

Reaction: H(+) (MNXM1) [side 1] + ADP (MNXM40333) [side 1] + gramicidin A (MNXM55646) [side 1] + phosphate (MNXM9) [side 1] = ATP (MNXM3) [side 1] + gramicidin A (MNXM55646) [side 2] + H2O (WATER) [side 1]
Mass and charge balanced. Transport between compartments.
Compounds:
- H(+) (MNXM1; mnx:PROTON), H, charge 1, SMILES [H+]
- ADP (MNXM40333; chebi:456216), C10H12N5O10P2, charge -3, SMILES NC1=NC=NC2=C1N=CN2[C@@H]1O[C@H](COP(=O)([O-])OP(=O)([O-])[O-])[C@@H](O)[C@H]1O
- gramicidin A (MNXM55646; metacycM:CPD-10415), C99H140N20O17, charge 0, SMILES CC(C)C[C@@H](NC(=O)[C@H](C)NC(=O)CNC(=O)[C@@H](NC=O)C(C)C)C(=O)N[C@@H](C)C(=O)N[C@@H](C(=O)N[C@H](C(=O)N[C@@H](C(=O)N[C@@H](CC1=CNC2=C1C=CC=C2)C(=O)N[C@H](CC(C)C)C(=O)N[C@@H](CC1=CNC2=C1C=CC=C2)C(=O)N[C@H](CC(C)C)C(=O)N[C@@H](CC1=CNC2=C1C=CC=C2)C(=O)N[C@H](CC(C)C)C(=O)N[C@@H](CC1=CNC2=C1C=CC=C2)C(=O)NCCO)C(C)C)C(C)C)C(C)C
- phosphate (MNXM9; chebi:43474), HO4P, charge -2, SMILES [H]OP(=O)([O-])[O-]
- ATP (MNXM3; chebi:30616), C10H12N5O13P3, charge -4, SMILES NC1=NC=NC2=C1N=CN2[C@@H]1O[C@H](COP(=O)([O-])OP(=O)([O-])OP(=O)([O-])[O-])[C@@H](O)[C@H]1O
- H2O (WATER; mnx:WATER), H2O, charge 0, SMILES [H]O[H]
EC numbers: 3.6.3.23 (Transferred entry: 7.4.2.6)

The same reaction in each source database:
- ModelSEED rxn18628 (oligopeptide-transporting ATPase; 3.6.3.23-RXN.ce.metaexp.CPD-10415_CPD-10415; ATP phosphohydrolase (oligopeptide-importing); oligopeptide permease): H2O [inside] + ATP [inside] + Gramicidin A [outside] = ADP [inside] + Phosphate [inside] + H+ [inside] + Gramicidin A [inside]
